formetanate
Homo sapiens, Comparative Toxicogenomics Database, MeSH C100163

Formetanate results in decreased expression of protein:
- HSPA1A, HSPA8 (PMID 16271832)

Formetanate results in increased expression of protein:
- HSPA5 (PMID 16271832)

Formetanate results in increased activity of protein:
- NFE2L2 (PMID 20143881)

Formetanate results in decreased activity of protein:
- PARK7 (PMID 36842454)
